DDOH
Alligator mississippiensis, Comparative Toxicogenomics Database, MeSH C021112

Interactions in context:
- DDOH inhibits the reaction [Estradiol binds to ESR1 protein] (PMID 9118873)
